DOC2B (Homo sapiens): relations recorded in Comparative Toxicogenomics Database

DOC2B is affected by 2,3,7,8-tetrachlorodibenzodioxine [PMID 21296121]; BKM120 [PMID 36139627]; N-methyl-4-phenylpyridinium [PMID 24810058]; S-(1,2-dichlorovinyl)-L-cysteine [PMID 35811015]; benzo[a]pyrene [PMID 27901495, 30157460]; benzo[e]pyrene [PMID 30157460]; bis(2-ethylhexyl) phthalate [PMID 31163220]; dioxygen [PMID 26516004]; lead(0) [PMID 28903495]; lipopolysaccharide [PMID 35811015]; malathion [PMID 37047231]; methapyrilene [PMID 30157460]; pinostrobin [PMID 37164308]; rotenone [PMID 29955902]; sotorasib [PMID 36139627]; trametinib [PMID 36139627]; triclosan [PMID 30510588].